Organism: Hyphomonas neptunium (strain ATCC 15444)

Sub-pathway: 5-phospho-alpha-D-ribose 1-diphosphate from D-ribose 5-phosphate (route I)
Step 1 of 1: Ribose-phosphate pyrophosphokinase, gene prs (HNE_0362), UniProt Q0C5A1, EC 2.7.6.1
  D-ribose 5-phosphate + ATP = 5-phospho-alpha-D-ribose 1-diphosphate + AMP + H(+) [RHEA:15609]
  Cofactors: Mg(2+)
  Location: Cytoplasm
  Evidence for the pathway: by sequence model

Pathway: 5-phospho-alpha-D-ribose 1-diphosphate biosynthesis (metabolic intermediate biosynthesis) in Hyphomonas neptunium (strain ATCC 15444).
